A drug

Properties:
  Formula: C4H3ClF4O
  Exact mass: 177.9809
  Mol weight: 178.51

Efficacy:
  Anesthetic (inhalation)

Class:
  Neuropsychiatric agent
  DG02030  Anesthetics
  DG02027  General anesthetics
  DG02028  Inhalational anaesthetics
  DG01994  Halogenated hydrocarbons

This drug is Aliflurane (USAN/INN).
KEGG drug D02812

Classification:
  Drug groups > Neuropsychiatric agent > DG02030  Anesthetics > DG02027  General anesthetics > DG02028  Inhalational anaesthetics > DG01994  Halogenated hydrocarbons

Cross-references:
  CAS: 56689-41-9
  PubChem: 17396970
  LigandBox: D02812
  NIKKAJI: J11.832J J441.133A
